EC 3.6.1.5: apyrase (BRENDA) (part 5 of 9)
Reaction: a nucleoside 5'-diphosphate + H2O = a nucleoside 5'-phosphate + phosphate

Protein in Bos taurus: studied in [Miura 1987, Sevigny 1997, Beaudoin 1997, Kaczmarek 1996, Komoszynski 1996, Cote 1992a, Cote 1992b, Sivuk 2008]
Natural substrates and products in Bos taurus: ADP + H2O -> AMP + phosphate [Miura 1987, Sevigny 1997, Beaudoin 1997, Kaczmarek 1996, Komoszynski 1996, Cote 1992a, Cote 1992b]; ATP + 2 H2O -> AMP + 2 phosphate [Miura 1987, Sevigny 1997, Beaudoin 1997, Kaczmarek 1996, Komoszynski 1996, Cote 1992a]; ATP + 2 H2O -> AMP + 2 phosphate (inhibition of platelet aggregation) [Cote 1992b]
Substrates and products in Bos taurus: GDP + H2O -> GMP + phosphate [Miura 1987]; IDP + H2O -> IMP + phosphate [Miura 1987]; neglible hydrolysis of AMP [Miura 1987, Sevigny 1997, Beaudoin 1997, Cote 1992a]; UDP + H2O -> UMP + phosphate [Miura 1987, Beaudoin 1997]; UTP + 2 H2O -> UMP + 2 phosphate [Miura 1987, Beaudoin 1997, Sivuk 2008]; CDP + H2O -> CMP + phosphate [Beaudoin 1997, Sivuk 2008]; CTP + 2 H2O -> CMP + 2 phosphate [Beaudoin 1997, Sivuk 2008]; GTP + 2 H2O -> GMP + 2 phosphate [Beaudoin 1997, Sivuk 2008]; ITP + 2 H2O -> IMP + 2 phosphate [Beaudoin 1997, Sivuk 2008]; no hydrolysis of GMP, UMP [Beaudoin 1997]; ADP + H2O -> AMP + phosphate (maximum activity at 7 mM) [Cote 1992a]; ADP + H2O -> AMP + phosphate (about 90% relative activity of ATP) [Cote 1992a]; ATP + 2 H2O -> AMP + 2 phosphate (maximum activity at 8 mM) [Cote 1992a]; GTP + 2 H2O -> GMP + 2 phosphate (comparative hydrolysis to ATP) [Cote 1992a]; IDP + H2O -> IMP + phosphate (comparative hydrolysis to ADP) [Cote 1992a]; ITP + 2 H2O -> IMP + 2 phosphate (comparative hydrolysis to ATP) [Cote 1992a]; ATP + 2 H2O -> AMP + 2 phosphate [Cote 1992b, Sivuk 2008]
Metals and ions in Bos taurus: Ca2+ (either Mg2+ or Ca2+ required for activity) [Miura 1987, Beaudoin 1997, Cote 1992a]; Mg2+ (either Mg2+ or Ca2+ required for activity) [Miura 1987, Beaudoin 1997, Cote 1992a]; Mg2+ (maximum activity at 6 and 9 mM with ADP and ATP respectively) [Cote 1992a]; Ca2+ (activates) [Sivuk 2008]; Co2+ (activates) [Sivuk 2008]; Cu2+ (activates) [Sivuk 2008]; Mg2+ (activates, best metal ion) [Sivuk 2008]; Mn2+ (activates) [Sivuk 2008]; enzyme activity is absolutely dependent on divalent metal ions, Mg2+ exhibits the maximal activating effect among the studied cations. Other metal cations like Mn2+, Co2+, Ca2+, Cu2+, and Zn2+ are less efficient, and Ba2+ is not able to activate the enzyme [Sivuk 2008]; Zn2+ (activates) [Sivuk 2008]
Activators (+) in Bos taurus: 2-oxoglutarate (activates to 148% at 0.5 mM) [Sivuk 2008]; acetyl-CoA (activates to 148% at 0.5 mM) [Sivuk 2008]; D-fructose-1,6-diphosphate (activates to 155% at 0.5 mM) [Sivuk 2008]
Inhibitors (-) in Bos taurus: EDTA (activity restored by adding Ca2+ or Mg2+) [Miura 1987]; N3- [Miura 1987]; no inhibition by orthovanadate; no inhibition by ouabain; no inhibition by P1,P5-di(adenosine-5'-)pentanphospate [Beaudoin 1997]; NaN3 [Beaudoin 1997, Kaczmarek 1996, Komoszynski 1996]; EDTA [Kaczmarek 1996]; no inhibition by ouabain [Kaczmarek 1996]; erythrosine B [Komoszynski 1996]; sodium deoxycholate [Komoszynski 1996]; triflupromazine [Komoszynski 1996]; 5'-p-fluorosulfonylbenzoyladenosine [Cote 1992a]; HgCl [Cote 1992a]; no inhibition by Ap5A; no inhibition by ouabain; no inhibition by tetramisole [Cote 1992a]; NaN3 (10 mM) [Cote 1992a]; ADP (75% inhibition at 0.5 mM) [Sivuk 2008]; AMP (complete inhibition at 0.5 mM) [Sivuk 2008]; ATP (68% inhibition at 0.5 mM) [Sivuk 2008]; CDP (59% inhibition at 0.5 mM) [Sivuk 2008]; citrate (20% inhibition at 0.5 mM) [Sivuk 2008]; CMP (complete inhibition at 0.5 mM) [Sivuk 2008]; GDP (81% inhibition at 0.5 mM) [Sivuk 2008]; GMP (complete inhibition at 0.5 mM) [Sivuk 2008]; GTP (70% inhibition at 0.5 mM) [Sivuk 2008]; IDP (59% inhibition at 0.5 mM) [Sivuk 2008]; IMP (95% inhibition at 0.5 mM) [Sivuk 2008]; ITP (42% inhibition at 0.5 mM) [Sivuk 2008]; propionate (61% inhibition at 0.5 mM) [Sivuk 2008]; succinate (55% inhibition at 0.5 mM) [Sivuk 2008]; UDP (68% inhibition at 0.5 mM) [Sivuk 2008]; UMP (92% inhibition at 0.5 mM) [Sivuk 2008]; UTP (inhibitory at 0.6 mM and above, 34% inhibition at 0.5 mM) [Sivuk 2008]; XTP (60% inhibition at 0.5 mM) [Sivuk 2008]
KM in Bos taurus: 0.029 mM for ADP [Beaudoin 1997]; 0.023 mM for ATP [Cote 1992a]; the enzyme shows Michaelis-Menten kinetics with all substrates except for UTP [Sivuk 2008]
Specific activity in Bos taurus: 43.8 µmol/min/mg (ADP) [Miura 1987]; 48.2 µmol/min/mg (ATP) [Miura 1987]; 7.3 µmol/min/mg (ADP) [Sevigny 1997]; 0.08 µmol/min/mg [Komoszynski 1996]; 0.1 µmol/min/mg [Komoszynski 1996]; 0.07 µmol/min/mg (ATP, media, fraction) [Cote 1992b]; 0.08 µmol/min/mg (ATP, media, fraction) [Cote 1992b]; 0.08 µmol/min/mg (ADP, intima, fraction) [Cote 1992b]; 0.1 µmol/min/mg (ATP, intima, fraction) [Cote 1992b]; tissue-specific activity, overview [Sivuk 2008]; 0.09 µmol/min/mg (erythrocytes) [Sivuk 2008]; 0.47 µmol/min/mg (liver) [Sivuk 2008]; 639 µmol/min/mg (purifed native enzyme from brain) [Sivuk 2008]
Localisation in Bos taurus: microsome [Miura 1987, Komoszynski 1996]; membrane (ectonucleotidase/ectoenzyme) [Kaczmarek 1996, Cote 1992a, Cote 1992b]; cytosol [Sivuk 2008]
Source tissue in Bos taurus: aorta [Miura 1987, Komoszynski 1996]; lung (detected by immunoblotting in trachea, alveolar cells, airway and vascular smooth muscle cells, submucous glanda, chondrocytes, leucocytes, endothelial cells, mesothelial cells) [Sevigny 1997]; heart (ventricle, detected by immunoblotting in smooth muscle cells and endothelial cells) [Beaudoin 1997]; lung [Kaczmarek 1996, Sivuk 2008]; brain [Komoszynski 1996, Sivuk 2008]; aorta (smooth muscle cells) [Cote 1992a]; aorta (intima and media layers) [Cote 1992b]; erythrocyte [Sivuk 2008]; heart [Sivuk 2008]; kidney (low enzyme activity) [Sivuk 2008]; liver (high enzyme activity) [Sivuk 2008]; skeletal muscle [Sivuk 2008]; small intestine (low enzyme activity) [Sivuk 2008]; spleen [Sivuk 2008]
Post-translational modification in Bos taurus: glycoprotein (6-12 NH2-linked oligosaccharide chains) [Sevigny 1997]; glycoprotein [Kaczmarek 1996]
Subunits in Bos taurus: monomer (1 * 60200, SDS-PAGE) [Sivuk 2008]
Molecular weight in Bos taurus: 78000 Da (nominal weight of 54 kDa, 6-12 NH2-linked oligosaccharide chains, SDS-PAGE, N-glycosidase F treatment) [Sevigny 1997]; 56000 Da [Beaudoin 1997]; 78000 Da [Kaczmarek 1996]; 58600 Da (gel filtration) [Sivuk 2008]; 60200 Da (1 * 60200, SDS-PAGE) [Sivuk 2008]
pH optimum in Bos taurus: 8 [Miura 1987]; 7.5 [Cote 1992a, Cote 1992b, Sivuk 2008]
pH range in Bos taurus: 6-8.5 (about 40% activity at pH 6, 100% activity at pH 7.5, about 55% activity at pH 8.5) [Cote 1992b]; 4-10.5 [Sivuk 2008]
Temperature optimum in Bos taurus: 30 °C (assay at) [Miura 1987]; 37 °C (assay at) [Sevigny 1997, Beaudoin 1997, Cote 1992b, Sivuk 2008]
Purification in Bos taurus: two ATPDase isoforms [Beaudoin 1997]; native enzyme 4915fold from brain by ammonium sulfate fractionation, hydrophobic interaction chromatography, gel filtration, anion exchange and hydroxyapatite chromatography, again gel filtration, and adsorption chromatography [Sivuk 2008]
Names used in Bos taurus: NTPase [Sivuk 2008]; nucleoside triphosphatase [Sivuk 2008]

Protein in Triticum aestivum: wheat [Komoszynski 1996]; studied in [Liu 2019]
Natural substrates and products in Triticum aestivum: ADP + H2O -> AMP + phosphate [Komoszynski 1996]; ATP + 2 H2O -> AMP + 2 phosphate [Komoszynski 1996, Liu 2019]
Substrates and products in Triticum aestivum: APY3-1 exhibits slightly lower enzymatic activity when degrading the ADP compared with ATP, but has very low activity during the degradation of TTP, GTP, and CTP, suggesting that TaAPY3-1 has a high substrate specificity [Liu 2019]
Metals and ions in Triticum aestivum: Ca2+ (dependent on) [Liu 2019]; Mg2+ (required) [Liu 2019]; Mg2+ (activates) [Liu 2019]; Ca2+ is the most effective cofactor. The preference is in desecending order: Ca2+, Mg2+, Zn2+. Apyrase activity is dependent on ions as cofactors [Liu 2019]; Zn2+ (activates) [Liu 2019]
Inhibitors (-) in Triticum aestivum: NaF [Komoszynski 1996]; sodium deoxycholate [Komoszynski 1996]; triflupromazine [Komoszynski 1996]
KM in Triticum aestivum: 8.7 mM for ATP (TaAPY3-1, 37°C, pH 5.5, 8 mM Ca2+) [Liu 2019]
Specific activity in Triticum aestivum: 0.9 µmol/min/mg (ADP, homogenate of tissue) [Komoszynski 1996]; 1.2 µmol/min/mg (ADP, cytoplasm) [Komoszynski 1996]; 1.3 µmol/min/mg (ATP, homogenate of tissue) [Komoszynski 1996]; 1.5 µmol/min/mg (ATP, cytoplasm) [Komoszynski 1996]; 7 µmol/min/mg (ADP, microsome) [Komoszynski 1996]; 12.7 µmol/min/mg (ATP, microsome) [Komoszynski 1996]
Function in Triticum aestivum: evolution (the enzyme belongs to the NTPDase family) [Liu 2019]; physiological function (apyrases, which directly regulate intra- and extracellular ATP homeostasis, play a pivotal role in the regulation of various stress adaptations in mammals, bacteria and plants) [Liu 2019]
Expression in Triticum aestivum: gene expression pattern of the APYs in wheat seedlings in response to abiotic and biotic stresses, overview [Liu 2019]; up-regulated (mannitol treatment is used to produce an artificial drought stress condition in the wheat seedlings. All the TaAPYs are upregulated within 24 h) [Liu 2019]; up-regulated (mannitol treatment is used to produce an artificial drought stress condition in the wheat seedlings. All the TaAPYs are upregulated within 24 h, among which, TaAPY1, TaAPY3-4, and TaAPY6 reach an extremely high expression level in the leaves) [Liu 2019]; up-regulated (mannitol treatment is used to produce an artificial drought stress condition in the wheat seedlings. All the TaAPYs are upregulated within 24 h, among which, TaAPY1, TaAPY3-4, and TaAPY6 reach an extremely high expression level in the leaves. TaAPY6 exhibits a significant upregulation at 6 h under cadmium stress) [Liu 2019]; up-regulated (specifically, TaAPY3-4 exhibits high expression level both in the leaf and root under cadmium stress) [Liu 2019]
Localisation in Triticum aestivum: cytosol [Komoszynski 1996]; microsome [Komoszynski 1996]
Source tissue in Triticum aestivum: specifically, TaAPY3-4 exhibits high expression level both in the leaf and root under cadmium stress [Liu 2019]; root [Liu 2019]; seedling (gene expression pattern of the APYs in wheat seedlings in response to abiotic and biotic stresses, overview) [Liu 2019]; shoot [Liu 2019]
Subunits in Triticum aestivum: x * 36015-54540, TaAPY6, sequence calculation [Liu 2019]; x * 46446-49036, TaAPY3-2, sequence calculation [Liu 2019]; x * 46720-47258, TaAPY3-4, sequence calculation [Liu 2019]; x * 48910-50034, TaAPY2, sequence calculation [Liu 2019]; x * 49178-49979, TaAPY3-3, sequence calculation [Liu 2019]; x * 49209-54652, TaAPY5, sequence calculation [Liu 2019]; x * 49471-49555, TaAPY3-1, sequence calculation [Liu 2019]; x * 52225-52261, TaAPY1, sequence calculation [Liu 2019]; x * 77472-77557, TaAPY7, sequence calculation [Liu 2019]; three-dimensional structure, overview [Liu 2019]; TaAPY1, three-dimensional structure, overview [Liu 2019]; TaAPY2, three-dimensional structure, overview [Liu 2019]; TaAPY3-1 three-dimensional structure, overview [Liu 2019]
pH optimum in Triticum aestivum: 4.5-5.5 [Liu 2019]
Temperature optimum in Triticum aestivum: 37 °C [Liu 2019]
Temperature range in Triticum aestivum: 25-52 °C (TaAPY3-1, activity range) [Liu 2019]
pI in Triticum aestivum: 5.93-6.34 (TaAPY1, sequence calculation) [Liu 2019]; 5.96-7.07 (TaAPY3-3, sequence calculation) [Liu 2019]; 6.05-6.36 (TaAPY3-1, sequence calculation) [Liu 2019]; 6.06-8.89 (TaAPY3-2, sequence calculation) [Liu 2019]; 6.68-7.04 (TaAPY2, sequence calculation) [Liu 2019]; 8.02-8.96 (TaAPY5, sequence calculation) [Liu 2019]; 8.13-9.05 (TaAPY6, sequence calculation) [Liu 2019]; 9.19-9.2 (TaAPY7, sequence calculation) [Liu 2019]; 9.29-9.4 (sequence calculation) [Liu 2019]
Cloning in Triticum aestivum: TaAPY1, gene IDs TraesCS4A01G131300.1, TraesCS4B01G173300.1, and TraesCS4D01G175400.1, three different gene copies, sequence analysis and comparisons. Gene structure and conserved motif analysis of the APY genes in wheat, overview [Liu 2019]; TaAPY2, gene IDs TraesCS2A01G102100.1, TraesCS2B01G119200.1, and TraesCS2D01G101500.1, three different gene copies, sequence analysis and comparisons. Gene structure and conserved motif analysis of the APY genes in wheat, overview [Liu 2019]; TaAPY3-1, gene IDs TraesCS5A01G532000.1, TraesCS4B01G363700.1, and TraesCS4D01G357100.1, three different gene copies, sequence analysis and comparisons. Gene structure and conserved motif analysis of the APY genes in wheat, overview [Liu 2019]; TaAPY3-2, gene IDs TraesCS5A01G547700.1, TraesCS4B01G381600.1, and TraesCS4D01G357100.1, three different gene copies, sequence analysis and comparisons. Gene structure and conserved motif analysis of the APY genes in wheat, overview [Liu 2019]; TaAPY3-3, gene IDs TraesCS7A01G160900.1, TraesCS2B01G025000.1, and TraesCS2D01G020200.2, three different gene copies, sequence analysis and comparisons. Gene structure and conserved motif analysis of the APY genes in wheat, overview [Liu 2019]; TaAPY3-4, gene IDs TraesCS7B01G004400.2, TraesCS7D01G100000.1, and TraesCSU01G095000.1, three different gene copies, sequence analysis and comparisons. Gene structure and conserved motif analysis of the APY genes in wheat, overview [Liu 2019]; TaAPY5, gene IDs TraesCS6A01G105900.1, TraesCS7B01G178800.1, and TraesCS7D01G280900.1, three different gene copies, sequence analysis and comparisons. Gene structure and conserved motif analysis of the APY genes in wheat, overview [Liu 2019]; TaAPY6, gene IDs TraesCS6A01G105900.2, TraesCS6B01G135200.1, and TraesCS6D01G094400.2, three different gene copies, sequence analysis and comparisons. Gene structure and conserved motif analysis of the APY genes in wheat, overview [Liu 2019]; TaAPY7, gene IDs TraesCS1A01G288900.1, TraesCS1B01G298200.1, and TraesCS1D01G287900.1, three different gene copies, sequence analysis and comparisons. Gene structure and conserved motif analysis of the APY genes in wheat, overview [Liu 2019]
Names used in Triticum aestivum: TaAPY1 [Liu 2019]; TaAPY2 [Liu 2019]; TaAPY3-1 [Liu 2019]; TaAPY3-2 [Liu 2019]; TaAPY3-3 [Liu 2019]; TaAPY3-4 [Liu 2019]; TaAPY5 [Liu 2019]; TaAPY6 [Liu 2019]; TaAPY7 [Liu 2019]

Protein in Pisum sativum: pea [Tognoli 1981, Shibata 1999, Komoszynski 1996]; isotypes P0, P1, P2, P3, P4 [Abe 2002]; PsAPY1 (Q9FEA6) (variant Alaska) [Yoneda 2009, Moustafa 2014]; PsAPY1 (Q9FEA6) [Veerappa 2019]
Natural substrates and products in Pisum sativum: ATP + 2 H2O -> AMP + 2 phosphate [Tognoli 1981, Shibata 1999, Komoszynski 1996, Yoneda 2009]; ADP + H2O -> AMP + phosphate [Shibata 1999, Komoszynski 1996, Veerappa 2019]; ATP + 2 H2O -> AMP + 2 phosphate (overall reaction) [Veerappa 2019]; ATP + H2O -> ADP + phosphate [Veerappa 2019]
Substrates and products in Pisum sativum: neglible hydrolysis of AMP [Tognoli 1981, Shibata 1999]; ATP + 2 H2O -> AMP + 2 phosphate (better substrate then ADP) [Shibata 1999]; CTP + 2 H2O -> CMP + 2 phosphate (better substrate then ATP) [Shibata 1999]; GTP + 2 H2O -> GMP + 2 phosphate (better substrate than UTP) [Shibata 1999]; ITP + 2 H2O -> IMP + 2 phosphate [Shibata 1999]; TTP + 2 H2O -> TMP + 2 phosphate (better substrate then CTP) [Shibata 1999]; UTP + 2 H2O -> UMP + 2 phosphate (better substrate then TTP) [Shibata 1999]; ADP + H2O -> AMP + phosphate [Abe 2002]; ATP + 2 H2O -> AMP + 2 phosphate [Abe 2002]; CTP + 2 H2O -> CMP + 2 phosphate [Abe 2002]; GTP + 2 H2O -> GMP + 2 phosphate [Abe 2002]; relative efficacy for substrate in decreasing order: CTP, ADP, UTP, TTP, GTP, ATP [Abe 2002]; TTP + 2 H2O -> TMP + 2 phosphate [Abe 2002]; UTP + 2 H2O -> UMP + 2 phosphate [Abe 2002]
Metals and ions in Pisum sativum: Ca2+ [Shibata 1999]; Mg2+ [Shibata 1999]
Inhibitors (-) in Pisum sativum: sodium deoxycholate [Komoszynski 1996]
Specific activity in Pisum sativum: 0.03 µmol/min/mg (ATP, homogenate of tissue) [Komoszynski 1996]; 0.3 µmol/min/mg (ATP, cytoplasm) [Komoszynski 1996]; 0.48 µmol/min/mg (ATP, microsome) [Komoszynski 1996]; 0.6 µmol/min/mg (ADP, cytoplasm) [Komoszynski 1996]; 0.8 µmol/min/mg (ADP, tissue) [Komoszynski 1996]; 0.94 µmol/min/mg (ADP, microsome) [Komoszynski 1996]
Function in Pisum sativum: physiological function (apyrase plays a role in growth and development of tissues, for example, lateral roots) [Yoneda 2009]; physiological function (ectoapyrases (ecto-NTPDases) function to decrease levels of extracellular ATP and ADP in animals and plants. Ectopic expression of a pea ectoapyrase, psNTP9, enhances growth in Arabidopsis thaliana seedlings. Ectopic expression of psNTP9 can promote a more extensive root system architecture (RSA) in Arabidopsis thaliana. Transgenic Arabidopsis thaliana seedlings have longer primary roots, more lateral roots, and more and longer root hairs than wild-type plants. Transgenic Glycine max plants show improved RSA, growth and seed yield, and supports higher survival in response to drought) [Veerappa 2019]
Expression in Pisum sativum: up-regulated (at 72 h of germination, all subcellular fractions of primary stems have a greater amount of 49 kD apyrase than primary leaves and much more than primary roots and cotyledonary stalks) [Moustafa 2014]; ectopic expression of pea ectoapyrase, psNTP9, in Arabidopsis thaliana enhances growth of the seedlings and can promote a more extensive root system architecture (RSA) in Arabidopsis thaliana. Transcriptomic analyses reveal gene expression changes in the transgenic plants that help account for their enhanced RSA and improved drought tolerance. Transgenic Arabidopsis thaliana seedlings have longer primary roots, more lateral roots, and more and longer root hairs than wild-type plants. The effects of psNTP9 are not restricted to Arabidopsis thaliana, because its expression in soybeans improves the RSA, growth, and seed yield of this crop and supports higher survival in response to drought. Ectopic expression of psNTP9 improves root and root hair growth in both control and osmotically stressed seedlings of Arabidopsis thaliana [Veerappa 2019]
Localisation in Pisum sativum: microsome [Tognoli 1981, Komoszynski 1996]; cytosol [Komoszynski 1996]; cytoskeleton [Abe 2002]; cytoplasm [Yoneda 2009]; not detected in vacuoles and cell walls [Yoneda 2009]; nucleus [Yoneda 2009, Moustafa 2014]
Source tissue in Pisum sativum: stem (cytoskeleton) [Shibata 1999]; cotyledon [Komoszynski 1996, Moustafa 2014]; stem [Abe 2002, Moustafa 2014]; epicotyl (plumule, hook, and elongating regions of the epicotyl and in the region between cotyledons and epicotyls) [Yoneda 2009]; meristem (mainly localized in the cytoplasm and around nuclei in the apical meristem) [Yoneda 2009]; root tip (mainly localized in the cytoplasm and around nuclei in the root tip) [Yoneda 2009]; seedling [Yoneda 2009, Veerappa 2019]; primary leaf [Moustafa 2014]; seed [Moustafa 2014]; root [Veerappa 2019]
Subunits in Pisum sativum: x * 49000, SDS-PAGE [Moustafa 2014]
Molecular weight in Pisum sativum: 49000 Da (SDS-PAGE) [Shibata 1999]; 49000 Da (gel filtration) [Yoneda 2009]; 49000 Da (x * 49000, SDS-PAGE) [Moustafa 2014]
pI in Pisum sativum: 6 (isotype P0, isoelectric focusing) [Abe 2002]; 6 (isotype P1, isoelectric focusing) [Abe 2002]; 6 (isotype P2, isoelectric focusing) [Abe 2002]; 7.1 (isotype P3, isoelectric focusing) [Abe 2002]; 7.1 (isotype P4, isoelectric focusing) [Abe 2002]
Cloning in Pisum sativum: ectopic expression of pea ectoapyrase, psNTP9, in Arabidopsis thaliana ecotype Columbia, CS907, and Glycine max genotype Williams 82 [Veerappa 2019]
Names used in Pisum sativum: ATP diphosphohydrolase [Yoneda 2009]; APY1 [Moustafa 2014]; ecto-NTPDase [Veerappa 2019]; ectoapyrase [Veerappa 2019]; PsAPY1 [Veerappa 2019]; psNTP9 [Veerappa 2019]

Protein in Gallus gallus: studied in [Knowles 2002]; ENTPD8 (O93295) [Chiang 2008, Li 2010]
Natural substrates and products in Gallus gallus: ATP + 2 H2O -> AMP + 2 phosphate [Chiang 2008, Li 2010]; ADP + H2O -> AMP + phosphate [Li 2010]
Substrates and products in Gallus gallus: ADP + H2O -> AMP + phosphate [Knowles 2002]; ATP + 2 H2O -> AMP + 2 phosphate [Knowles 2002]
Metals and ions in Gallus gallus: Ca2+ (about 30% of the activity with Mg2+, at 5 mM and pH 7.4) [Knowles 2002]; Mg2+ (best activation) [Knowles 2002]; Mg2+ (required, activates) [Chiang 2008]; Mg2+ (required) [Li 2010]
Activators (+) in Gallus gallus: NP-40 (0.1%, about 3fold activation) [Knowles 2002]
Inhibitors (-) in Gallus gallus: azide (at 10 mM and pH 7.4, 21% inhibition of ATP hydrolysis, 85% inhibition of ADP hydrolysis) [Knowles 2002]; diphosphate (at 10 mM and pH 7.4, 51% inhibition of ATP hydrolysis, 97% inhibition of ADP hydrolysis) [Knowles 2002]; fluoride (at 10 mM and pH 7.4, 2% inhibition of ATP hydrolysis, 91% inhibition of ADP hydrolysis) [Knowles 2002]; not inhibitory: Concanavalin A, suramin [Knowles 2002]; vanadate (at 10 mM and pH 7.4, 7% inhibition of ATP hydrolysis, 54% inhibition of ADP hydrolysis) [Knowles 2002]; the chicken enzyme does not show substrate inhibition [Chiang 2008]; chicken NTPDase8 is not susceptible to substrate inactivation or agents that cause membrane perturbation, but its soluble mutant, lacking C- and N-termini, is susceptible to inhibition. This inhibition of the mutant can be abolished by mutant enzyme-crosslinking on membranes with glutaraldehyde, the ATPase activities of glutaraldehyde-treated chicken NTPDase8 ECD preincubated with ATP, ADP, and phosphate are respectively 95%, 80%, and 89% of the control [Li 2010]
KM in Gallus gallus: 0.13 mM for ATP (pH 6.4, 37°C) [Knowles 2002]; 0.51 mM for ATP (pH 7.4, 37°C) [Knowles 2002]; 0.72 mM for ADP (pH 6.4, 37°C) [Knowles 2002]; 5.3 mM for ADP (pH 7.4, 37°C) [Knowles 2002]
Specific activity in Gallus gallus: 1242 µmol/min/mg (pH 7.4, 37°C) [Knowles 2002]; 0.17 µmol/min/mg (recombinant chimeric mutant hu-ck ACR1,5) [Chiang 2008]
Function in Gallus gallus: malfunction (a soluble truncated mutant NTPDase8, lacking the extracellular domain, shows 85% reduced activity compared to the full-length membrane-bound enzyme. Also activity of the soluble chicken NTPDase8 decreases with time in a temperature-dependent manner as a result of inactivation by ATP, ADP, and phosphate, in contrast to the wild-type full-length enzyme) [Li 2010]
Localisation in Gallus gallus: membrane [Knowles 2002]; cell surface (NTPDase8 is a cell surface ectonucleotidase with a large extracellular domain containing the active site and is anchored to the membrane by two transmembrane domains at the N- and C-termini) [Li 2010]; membrane (NTPDase8 is a cell surface ectonucleotidase with a large extracellular domain containing the active site and is anchored to the membrane by two transmembrane domains at the N- and C-termini) [Li 2010]
Source tissue in Gallus gallus: liver (bile canaliculi) [Knowles 2002]
Variants in Gallus gallus: construction of a hu-ck ACR1,5 chimera in which the extracellular domain of human NTPDase2 is anchored to the membrane by the two transmembrane domains of the chicken NTPDase8. The hu-ck ACR1,5 chimera is the first chimeric NTPDase reported that shows a resistance to membrane perturbation and substrate inactivation. The strength of interaction of the respective transmembrane domain pairs of the human NTPDase2 and chicken NTPDase8 determine their different responses to membrane perturbation and substrate. The chimeric mutants all show highly reduced ATPase activities, overview. Catalysis at the active site in the extracellular domain of the hu-ck ACR1,5 chimera is no longer negatively affected by membrane perturbation in the lipid bilayer by detergent and temperature [Chiang 2008]; generation of a soluble truncated mutant NTPDase8 by removal of amino acids 1-28 (containing TMD1) and 464-493 (containing TMD2), the mutant shows 85% reduced activity compared to the full-length membrane-bound enzyme. Generation of chimeric mutant Ck-hu TMD1, encoding a protein in which the N-terminus (aa 1-28) of the chicken NTPDase8 is substituted with the corresponding region (aa 1-29) of the human NTPDase2, which includes its TMD1, and of chimeric mutant Ck-hu TMD2, encoding a protein in which the C-terminus (aa 465-493) of the chicken NTPDase8 is substituted with the corresponding region (aa 461-495) of the human NTPDase2, which includes its TMD2 [Li 2010]
Subunits in Gallus gallus: x * 85000, SDS-PAGE [Knowles 2002]; NTPDase8 is a cell surface ectonucleotidase with a large extracellular domain containing the active site and is anchored to the membrane by two transmembrane domains at the N- and C-termini [Li 2010]
Molecular weight in Gallus gallus: 85000 Da (x * 85000, SDS-PAGE) [Knowles 2002]
pH optimum in Gallus gallus: 6 (substrate ADP) [Knowles 2002]; 8 (substrate ATP) [Knowles 2002]; 7.5 (assay at) [Chiang 2008]; 7.5 (the pH optimum of MgATPase of the wild-type full-length chicken NTPDase8 is in the neutral pH range while the pH optimum of the mutant MgADPase activity is more acidic at about pH 6.0) [Li 2010]
pH range in Gallus gallus: 6-6.5 (substrate ADP) [Knowles 2002]; 7.5-8.5 (substrate ATP) [Knowles 2002]; the MgATPase/MgADPase ratio of the full-length chicken NTPDase8 varies widely with pH, overview [Li 2010]
Temperature optimum in Gallus gallus: 37 °C (assay at) [Chiang 2008, Li 2010]
Temperature range in Gallus gallus: 15-60 °C (activity range, the activity of the full-length enzyme increases with temperature up to 60°C, whereas the ATPase activity of the mutant truncated NTPDase8 ECD decreases at temperatures higher than 25°C even when assayed for 1 min) [Li 2010]
Cloning in Gallus gallus: expression of mutant hu-ck ACR1,5 chimeric enzymes in HEK-293 cells [Chiang 2008]; cloning of His-tagged wild-type and mutant NTPDase8s in Escherichia coli strain DH5alpha and stable expression in HEK293 cell plasma membranes [Li 2010]
Purification in Gallus gallus: recombinant His-tagged wild-type and mutant NTPDase8s from HEK293 cell plasma membranes by ammonium sulfate fractionation and nickel affinity column chromatography [Li 2010]
Names used in Gallus gallus: NTPDase 8 [Chiang 2008]; NTPDase8 [Chiang 2008, Li 2010]; ATPase [Li 2010]; nucleoside triphosphate diphosphohydrolase 8 [Li 2010]

Protein in Mimosa pudica: MP67;2 (G1UFQ9) [Okuhata 2011]; MP67;2 (G1UFQ9), APY2;2 (G1UFR4) (MP67;2 (G1UFQ9): isoform MP67; APY2;2 (G1UFR4): isoform APY2) [Okuhata 2013]
Natural substrates and products in Mimosa pudica: ADP + H2O -> AMP + phosphate [Okuhata 2011]; ATP + 2 H2O -> AMP + 2 phosphate [Okuhata 2011]
Substrates and products in Mimosa pudica: the purified MP67 shows extremely high substrate specificity toward ADP in the presence of Ca2+ [Okuhata 2011]; the recombinant MpAPY2 hydrolyzes ATP and ADP to the same extent [Okuhata 2011]; ADP + H2O -> ? (isoform MP67 demonstrates substantially higher substrate specificity for ADP than for ATP) [Okuhata 2013]; ATP + 2 H2O -> AMP + 2 phosphate (isoform APY2 demonstrates slightly higher substrate specificity for ATP than for ADP) [Okuhata 2013]
Inhibitors (-) in Mimosa pudica: erythrosine B (does not affect the ATPase activity but inhibits ADPase activity of MP67 to a minor extent) [Okuhata 2011]; recombinant MpAPY2 shows no significant effect in the presence of vanadate [Okuhata 2011]; Sodium fluoride (inhibits the ADPase activity rather than the ATPase activity of MP67) [Okuhata 2011]; sodium orthovanadate (has a strong inhibitory effect on ATPase activity and a weaker effect on ADPase activity of MP67) [Okuhata 2011]
KM in Mimosa pudica: Michaelis-Menten kinetics [Okuhata 2011]; 0.041 mM for ADP (pH 7.5, 25°C) [Okuhata 2011]; 0.169 mM for ATP (pH 7.5, 25°C) [Okuhata 2011]
Specific activity in Mimosa pudica: 12.8 µmol/min/mg (substrate ATP, purified enzyme, pH 7.5, 25°C) [Okuhata 2011]; 12.8 µmol/min/mg (substrate ATP, purified MP67, pH 7.5, 25°C) [Okuhata 2011]; 1140 µmol/min/mg (substrate ADP, purified enzyme, pH 7.5, 25°C) [Okuhata 2011]; 1140 µmol/min/mg (substrate ADP, purified MP67, pH 7.5, 25°C) [Okuhata 2011]
Localisation in Mimosa pudica: plasma membrane [Okuhata 2011]
Source tissue in Mimosa pudica: leaf [Okuhata 2011]; mesophyll [Okuhata 2011]; MP67 is ubiquitously distributed in various tissues, most abundantly in leaves [Okuhata 2011]
Post-translational modification in Mimosa pudica: glycoprotein (MP67 is glycosylated) [Okuhata 2011]
Variants in Mimosa pudica: A75S (the Km value for ADP of the isoform APY2 mutant is decreased compared to the wild type enzyme, while the Km value for ATP is substantially increased. The mutant shows higher specific acitivity for ADP than ATP) [Okuhata 2013]; S63A (the ratio of the velocity of ATP/ADP hydrolysis is higher for the isoform MP67 mutant (approximately 1) compared to the wild type enzyme) [Okuhata 2013]
Subunits in Mimosa pudica: x * 52000, SDS-PAGE [Okuhata 2011]; x * 67000, SDS-PAGE [Okuhata 2011]
Molecular weight in Mimosa pudica: 52000 Da (x * 52000, SDS-PAGE) [Okuhata 2011]; 67000 Da (x * 67000, SDS-PAGE) [Okuhata 2011]
pH optimum in Mimosa pudica: 7.5 (assay at) [Okuhata 2011]
Temperature optimum in Mimosa pudica: 25 °C (assay at) [Okuhata 2011]
Cloning in Mimosa pudica: MP67 DNA and amino acid sequence determination and analysis, phylogenetic analysis, expression in Escherichia coli mainly in inclusion bodies [Okuhata 2011]; MpAPY2 DNA and amino acid sequence determination and analysis, phylogenetic analysis, expression in Escherichia coli [Okuhata 2011]; expressed in Escherichia coli BL21(DE3) cells [Okuhata 2013]
Purification in Mimosa pudica: native enzyme to homogeneity by ammonium sulfate fractionation, anion exchange chromatography, and concanavalin A affinity chromatography, recombinant enzyme from Escherichia coli [Okuhata 2011]; His-Select nickel affinity column chromatography [Okuhata 2013]
Names used in Mimosa pudica: APY2-type apyrase [Okuhata 2011]; ecto-apyrase [Okuhata 2011]; MP67 [Okuhata 2011]; MpAPY2 [Okuhata 2011]; APY2 (isoform) [Okuhata 2013]; MP67 (isoform) [Okuhata 2013]; NTPDase [Okuhata 2013]; nucleotide triphosphate diphosphohydrolase [Okuhata 2013]

References:
[Miura 1987] Miura, Y.; Hirota, K.; Arai, Y.; Yagi, K. Purification and partial characterization of adenosine diphosphatase activity in bovine aorta microsomes (1987), Thromb. Res., 46, 685-695.
[Tognoli 1981] Tognoli, L.; Marre E. Purification and characterization of a divalent cation-activated ATP-ADPase from pea stem microsomes (1981), Biochim. Biophys. Acta, 642, 1-14.
[Shibata 1999] Shibata, K.; Morita, Y.; Stankovic, B.; Davies, E. Apyrase from pea stems: Isolation, purification, characterization and identification of a NTPase from cytokeleton fraction of pea stem tissue (1999), Plant Physiol. Biochem., 37, 881-888.
[Sevigny 1997] Sevigny, J.; Picher, M.; Grondin, G.; Beaudoin, A.R. Purification and immunohistochemical localisation of the ATP diphosphohydrolase in bovine lungs (1997), Am. J. Physiol., 272, 939-950.
[Beaudoin 1997] Beaudoin, A.R; Sevigny, J.; Grondin, G.; Daoud, S.; Levesque, F.P. Purification, characterization, and localisation of two ATP diphosphohydrolase isoforms in bovine heart (1997), Am. J. Physiol., 273, 673-681.
[Kaczmarek 1996] Kaczmarek, E.; Koziak, K.; Sevigny, J.; Siegel, J.B.; Anrather, J.; Beaudoin, A.R.; Bach, F.H.; Robson, S.C. Identification and characterization of CD39/vascular ATP diphosphohydrolase (1996), J. Biol. Chem., 271, 33116-33122.
[Komoszynski 1996] Komoszynski, M.A. Comparative studies of animal and plant apyrases (ATP diphosphohydrolase EC 3.6.1.5) with application of immunological techniques and various ATPase inhibitors (1996), Comp. Biochem. Physiol. B, 113, 581-591.
[Cote 1992a] Cote, Y.P.; Quellet, S.; Beaudoin, A.R. Kinetic properties of type-II ATP diphosphohydrolase from the tunica media of the bovine aorta (1992), Biochim. Biophys. Acta, 1160, 246-250.
[Cote 1992b] Cote, Y.P.; Filep, J.G.; Battistini, B.; Gauvreau, J.; Sirois, P.; Beaudoin, A.R. Characterization of ATP-diphosphohydrolase activities in the intima and media of bovine aorta: evidence for a regulatory role in platelet activation in vitro (1992), Biochim. Biophys. Acta, 1139, 133-142.
[Knowles 2002] Knowles, A.F.; Nagy, A.K.; Strobel, R.S.; Wu-Weis, M. Purification, characterization, cloning, and expression of the chicken liver ecto-ATP-diphosphohydrolase (2002), Eur. J. Biochem., 269, 2373-2382.
[Abe 2002] Abe, S.; Moustafa, M.F.M.; Shibata, K.; Yoneda, M.; Davies, E. Purification and characterization of the major isotypes of apyrase from the cytoskeleton fraction in Pisum sativum (2002), Plant Physiol. Biochem., 40, 1019-1023.
[Chiang 2008] Chiang, W.C.; Knowles, A.F. Transmembrane domain interactions affect the stability of the extracellular domain of the human NTPDase 2 (2008), Arch. Biochem. Biophys., 472, 89-99.
[Sivuk 2008] Sivuk, V.F.; Rusina, I.M.; Makarchikov, A.F. Purification and characteristics of functional properties of soluble nucleoside triphosphatase (apyrase) from bovine brain (2008), Biochemistry (Moscow), 73, 1047-1052.
[Yoneda 2009] Yoneda, M.; Davies, E.; Morita, E.H.; Abe, S. Immunohistochemical localization of apyrase during initial differentiation and germination of pea seeds (2009), Planta, 231, 47-56.
[Li 2010] Li, C.; Lee, Y.; Knowles, A. The stability of chicken nucleoside triphosphate diphosphohydrolase 8 requires both of its transmembrane domains (2010), Biochemistry, 49, 134-146.
[Okuhata 2011] Okuhata, R.; Takishima, T.; Nishimura, N.; Ueda, S.; Tsuchiya, T.; Kanzawa, N. Purification and biochemical characterization of a novel ecto-apyrase, MP67, from Mimosa pudica (2011), Plant Physiol., 157, 464-475.
[Okuhata 2013] Okuhata, R.; Otsuka, Y.; Tsuchiya, T.; Kanzawa, N. Mutagenesis of apyrase conserved region 1 alters the nucleotide substrate specificity (2013), Plant Signal. Behav., 8, e24131.
[Moustafa 2014] Moustafa, M. Apyrase, streptavidin-binding proteins, and antimicrobial activity in Pisum sativum (2014), Russ. J. Plant Physiol., 61, 496-502.
[Liu 2019] Liu, W.; Ni, J.; Shah, F.A.; Ye, K.; Hu, H.; Wang, Q.; Wang, D.; Yao, Y.; Huang, S.; Hou, J.; Liu, C.; Wu, L. Genome-wide identification, characterization and expression pattern analysis of APYRASE family members in response to abiotic and biotic stresses in wheat (2019), PeerJ, 7, e7622 .
[Veerappa 2019] Veerappa, R.; Slocum, R.D.; Siegenthaler, A.; Wang, J.; Clark, G.; Roux, S.J. Ectopic expression of a pea apyrase enhances root system architecture and drought survival in Arabidopsis and soybean (2019), Plant Cell Environ., 42, 337-353 .